Possible Homo sapiens genes, matched automatically to the figure's text: PKD2L1, PLCB2, TRPM5, PANX1, SEMA7A, CALHM1, CALHM3, SEMA3A, OTOP1
Possible Mus musculus genes, matched automatically to the figure's text: Pkd2l1, Plcb2, Trpm5, Panx1, Sema7a, Calhm1, Calhm3, Sema3a, Otop1

Caption: Comparison of past and current understanding of taste transduction in type II and type III taste cells. (A) Past proposed model. Type II taste cells transmit sweet, umami, or bitter taste signals to afferent nerve fibers in a type III taste cell-dependent manner, while type III taste cells transmit either salt or sour taste signals to afferent nerve fibers. (B) Current proposed model. Type II taste cells, salt cells, and type III taste cells individually transmit taste signals of sweet or bitter, salt, and sour tastes, respectively, to the afferent nerve fibers paired with each taste cell. Type II taste cells detect sweet, umami, or bitter taste by G-protein coupled receptors (GPCRs) that act in pairs (T1R2+T1R3 for sweet, and T1R1+T1R3 for umami) or act alone (T2Rs for bitter). GPCR-mediated signal transduction elevates the cytoplasmic Ca2+ concentration by releasing Ca2+ from the intracellular stores. Elevation of cytoplasmic Ca2+ in turn activates transient receptor potential cation channel subfamily m member 5 (TRPM5), depolarizes the cell to generate action potentials through voltage-gated sodium channel (VGNC), and releases adenosine triphosphate (ATP) through calcium homeostasis modulator 1/3 (CALHM1/3). Semaphorin 7A (SEMA7A) secreted by sweet taste receptor cells (TRCs) and SEMA3A secreted by bitter TRCs guide sweet and bitter ganglion neurons to the sweet and the bitter TRCs, respectively. Sodium cells are depolarized by the influx of Na+ through amiloride-sensitive epithelial sodium channel alpha subunit (ENACα). Action potentials are generated by an additional Na+ influx through voltage-gated sodium channel (VGNA) activation, independently of the intracellular Ca2+signaling pathway, eventually releasing ATP through CALHM1/3. Type III taste cells detect sour taste by H+ influx through Otop1 channels. Intracellular acidification inhibits Kir2.1, and sequentially activates VGNA and voltage-gated calcium channel (VGCC), leading to neurotransmitter (NT) release using synaptic vesicles. Gαgust, Gα-gustducin; PDE, phosphodiesterase; PLCβ2, phospholipase Cβ2; IP3, inositol trisphosphate; DAG, diacylglycerol; Panx1, pannexin-1; PKD2L1, polycystin 2 like 1; 5-HT, 5-hydroxytryptamine; GABA, γ-aminobutyric acid; P2X2, P2X purinoceptor 2; P2X3, P2X purinoceptor 3; ER, endoplasmic reticulum; Otop1, otopetrin-1; Kir2.1, inward rectifier K+ channel.
Paper: Recent Advances in Understanding Peripheral Taste Decoding I: 2010 to 2020. Jea Hwa Jang, et al. Endocrinol Metab (Seoul). 2021 Jun;36(3):469-477. PMC8258330, F2
Pathway figure: Recent Advances in Understanding Peripheral Taste Decoding I: 2010 to 2020
